Caption: Red and green lines indicate the relative abundances of metabolites in Xuchang and Dali, respectively. The following metabolites are abbreviated: tryptophan (Trp), phenylalanine (Phe), tyrosine (Tyr), 3-phosphoglycerate (3PGA), phosphoenolpyruvic acid (PEP), serine (Ser), O-acetylserine (OAS), glycine (Gly), valine (Val), alanine (Ala), leucine (Leu), 2-oxoglutaric acid (2-OG), glutamic acid (Glu), proline (Pro), hydroxyproline (Hyp), ornithine (Orn), arginine (Arg), putrescine (Put), spermidine (Spd), spermine (Spm), citrulline (Cit), 4-aminobutyric acid (GABA), methionine (Met), S-adenosylhomocysteine (SAH), S-adenosylmethionine (SAM), 1-aminocyclopropane-1-carboxylic acid (ACC), S-methylmethionine (SMM), aspartic acid (Asp), asparagine (Asn), threonine (Thr), ß-alanine (ß-Ala), and adenosine monophosphate (AMP). All data are displayed as mean ± SEM.
Paper: A metabolomics study delineating geographical location-associated primary metabolic changes in the leaves of growing tobacco plants by GC-MS and CE-MS. Yanni Zhao, et al. Sci Rep. 2015;5:16346. PMC4637841, F5
Pathway figure: Metabolomics study delineating geographical location-associated primary metabolic changes in the leaves of growing tobacco plants by GC-MS and CE-MS
